Selenocysteinyl-tRNA(Sec) biosynthesis in Brucella suis biovar 1 (strain 1330)

Class: Aminoacyl-tRNA biosynthesis

Sub-pathway: L-seryl-tRNA(Sec) from L-serine and tRNA(Sec)
Step 1 of 1: Serine--tRNA ligase, gene serS (BR0885), UniProt Q8G139, EC 6.1.1.11
  tRNA(Ser) + L-serine + ATP = L-seryl-tRNA(Ser) + AMP + diphosphate + H(+) [RHEA:12292]
  tRNA(Sec) + L-serine + ATP = L-seryl-tRNA(Sec) + AMP + diphosphate + H(+) [RHEA:42580]
  Location: Cytoplasm
  Evidence for the pathway: by sequence model
